Pathway figure: Cardiovascular Complications Associated with Novel Angiogenesis Inhibitors: Emerging Evidence and Evolving Perspectives
Paper: Cardiovascular Complications Associated with Novel Angiogenesis Inhibitors: Emerging Evidence and Evolving Perspectives. Steven M. Bair, et al. Trends Cardiovasc Med. ;23(4):104-113. PMC3621011, F1
Possible Homo sapiens genes, matched automatically to the figure's text: HIF1A, EPAS1, HIF3A, ARNT, ARNT2, BMAL1, VEGFA, VEGFB, VEGFC, VEGFD, PGF, PDGFA, PDGFB, PDGFC, PDGFD, FLT1, FLT4, PDGFRB, PDGFRA, KIT, KDR, ZHX2, ARAF, BRAF, RAF1, MAP2K7, MAP2K1, MAP2K2, EPHB2, MAPK1, MAPK3

Caption: Multiple strategies have been employed to pharmacologically target the VEGF signaling pathway. One anti-VEGF monoclonal antibody has been developed (bevacizumab). Multiple tyrosine kinase inhibitors (TKIs) target the intracellular kinase domain on the VEGF receptors, as well as on other important tyrosine kinases. Five currently approved VSP inhibitors fall into this category (sunitinib, sorafenib, axitinib, pazopanib, and vandetanib). Numerous other TKIs are in various stages of development or trials. Other approaches to VSP inhibition that are currently in development or clinical trials include a soluble VEGF receptor, or VEGF-Trap, and a monoclonal antibody generated against VEGFR2.
